2-dehydro-3-deoxy-D-gluconate 5-dehydrogenase
Rhea reaction RHEA:24232

Enzyme classification: EC 1.1.1.127, 2-dehydro-3-deoxy-D-gluconate 5-dehydrogenase
Equation: 2-dehydro-3-deoxy-D-gluconate + NAD(+) = 3-deoxy-D-glycero-2,5-hexodiulosonate + NADH + H(+)
Left side:
- 2-dehydro-3-deoxy-D-gluconate: CHEBI:57990; formula C6H9O6, charge -1; SMILES O=C([O-])C(=O)C[C@H](O)[C@H](O)CO
- NAD(+) [NAD(1−)]: CHEBI:57540; formula C21H26N7O14P2, charge -1; SMILES NC(=O)c1ccc[n+]([C@@H]2O[C@H](COP(=O)([O-])OP(=O)([O-])OC[C@H]3O[C@@H](n4cnc5c(N)ncnc54)[C@H](O)[C@@H]3O)[C@@H](O)[C@H]2O)c1
Right side:
- 3-deoxy-D-glycero-2,5-hexodiulosonate [3-deoxy-D-glycero-hexo-2,5-diulosonate]: CHEBI:29071; formula C6H7O6, charge -1; SMILES O=C([O-])C(=O)C[C@H](O)C(=O)CO
- NADH [NADH(2−)]: CHEBI:57945; formula C21H27N7O14P2, charge -2; SMILES NC(=O)C1=CN([C@@H]2O[C@H](COP(=O)([O-])OP(=O)([O-])OC[C@H]3O[C@@H](n4cnc5c(N)ncnc54)[C@H](O)[C@@H]3O)[C@@H](O)[C@H]2O)C=CC1
- H(+) [hydron]: CHEBI:15378; formula H, charge 1; SMILES [H+]
Reaction SMILES (left to right): O=C([O-])C(=O)C[C@H](O)[C@H](O)CO.NC(=O)C1=CC=C[N+]([C@@H]2O[C@H](COP(=O)([O-])OP(=O)([O-])OC[C@H]3O[C@@H](N4C=NC5=C4N=CN=C5N)[C@H](O)[C@@H]3O)[C@@H](O)[C@H]2O)=C1>>O=C([O-])C(=O)C[C@H](O)C(=O)CO.NC(=O)C1=CN([C@@H]2O[C@H](COP(=O)([O-])OP(=O)([O-])OC[C@H]3O[C@@H](N4C=NC5=C4N=CN=C5N)[C@H](O)[C@@H]3O)[C@@H](O)[C@H]2O)C=CC1.[H+]
Status: approved, chemically balanced.
Gene Ontology function: GO:0047001 2-dehydro-3-deoxy-D-gluconate 5-dehydrogenase activity
Cross-references: EcoCyc 1.1.1.127-RXN; MetaCyc 1.1.1.127-RXN; KEGG R01542

Enzymes curated in Swiss-Prot (5 proteins, 5 organisms):
- Dickeya dadantii (strain 3937) (Erwinia chrysanthemi (strain 3937)): kduD, 2-dehydro-3-deoxy-D-gluconate 5-dehydrogenase (Q05528; experimental; PMID:1766386)
- Escherichia coli (strain K12): kduD, 2-dehydro-3-deoxy-D-gluconate 5-dehydrogenase (P37769; experimental)
- Pseudoalteromonas atlantica (strain T6c / ATCC BAA-1087): Patl_2552, 2-dehydro-3-deoxy-D-gluconate 5-dehydrogenase (Q15SS0; experimental)
- Bacillus subtilis (strain 168): kduD, 2-dehydro-3-deoxy-D-gluconate 5-dehydrogenase (P50842)
- Formosa agariphila (strain DSM 15362 / KCTC 12365 / LMG 23005 / KMM 3901 / M-2Alg 35-1): kduD, 2-dehydro-3-deoxy-D-gluconate 5-dehydrogenase (T2KLZ8; by similarity)

Literature: PMID:1766386, PMID:13986017, PMID:24509771
